Pathway figure: 49 genes whose functional domains were changed by DAS exons
Paper: Computational extraction of a neural molecular network through alternative splicing. Shafiul Alam, et al. BMC Res Notes. 2014;7:934. PMC4320441, Figure 3
Automatic matches of the figure's words to Homo sapiens gene names (unchecked): EP400, HBEGF, ARAP1, EGF, TGFA, ARHGEF12, EGFR, KITLG, SHC1, KIT, GRB2, CDKN2A, AKT1, TSC1, MDM2, TSC2, TP53, MTOR, RHEB

Caption: Pathway analysis of 49 genes whose functional domains were changed by DAS exons. The EGFR/mTOR signaling pathway was analyzed using 49 genes, where the functionalities of the changed domains were related to gene annotations. Thus, representative functions of these genes may be regulated by alternative splicing events. Seven of them were shown with larger fonts with an inner color. The lines indicate the intermolecular relationships. Medium fonts indicate differentially expressed genes suggested by a previous analysis []. Outer colors indicate the elevation or reduction of their expressions. Smaller fonts indicate closely related upstream or downstream proteins. Blue or red indicate successfully validated gain of function and elevation of expression or loss of function and reduction of expression, respectively. Success of the validation by semi-quantitative RT-PCR was determined by an Fc value > 1.5 between undifferentiated P19 cells (day 0) and the cells at the neuronal stage (day 7) (see also Figure ). Light blue or orange colors indicate unsuccessful validation, even though these genes were suggested by a previous microarray experiment. The violet inner color of Kitlg indicates that its domains were suggested to change but the gain or loss of function was difficult to determine. Tsc2 was not one of the extracted 49 genes, but was one of 262 DAS exon genes. Indeed, its alternative isoforms have no difference in their functional protein domains. Additionally, the transcript of p53 (TP53) was not listed as a differentially expressed gene; however, its protein level was likely to be upregulated, as described in a previous report [].
